Possible Homo sapiens genes, matched automatically to the figure's text: AR, HDAC8, WNK4

Caption: Effects of β2 adrenergic receptor (β2AR) signaling on salt handling in renal tubules. β2AR signaling increases renal sodium reabsorption by: 1) Increasing the activity of Na-K-ATPase pump in proximal tubular epithelial cells in a protein kinase C (PKC)-dependent manner (left); 2) Blocking the inhibition of Na-Cl Co-transporter (NCC) by with-no-lysine (K) kinase 4 (WNK4) in distal renal tubular cells through a adenosine 3′,5′-cyclic monophosphate (cAMP)-protein kinase A (PKA)-mediated pathway (right). Image is from Servier Medical Art images (https://smart.servier.com).
Paper: β2-Adrenergic receptor agonism as a therapeutic strategy for kidney disease. Ali Kamiar, et al. Am J Physiol Regul Integr Comp Physiol. 2021 May 1;320(5):R575-R587. PMC8163614, F2
Pathway figure: B2-Adrenergic receptor agonism as a therapeutic strategy for kidney disease
